TREX-2 transcription-export complex
Organism: Saccharomyces cerevisiae S288C
Complex Portal accession: CPX-1686
Also called: THSC complex; Transcription export complex 2; Three prime repair exonuclease 2

Couples SAGA (CPX-656)-dependent gene expression and transcription elongation to mRNA export at the inner side of the nuclear pore complex (NPC, CPX-824). The TREX-2 complex is tethered to the inner side of the NPC via the nucleoporins NUP1 (P20676) and NUP60 (P39705) and facilitates the repositioning and association of actively transcribing genes with nuclear pores (gene gating). Provides a feedback mechanism for the control of transcription and the preservation of genetic integrity of transcribed DNA regions.

Properties: SAC3 acts as a scaffold to which THP1, SUS1 and CDC31 bind, forming a long, alpha- helix around which one CDC31 and two SUS1 chains are wrapped. SUS1 has an articulated helical hairpin fold that facilitates its wrapping around SAC3. SAC3-THP1-SEM1 forms a PCI (IPR000717)-domain complex characterized by the juxtaposition of SAC3 and THP1 winged helix domains, forming a platform that mediates nucleic acid binding.

Gene Ontology: mRNA export from nucleus (GO:0006406); positive regulation of transcription by RNA polymerase II (GO:0045944); transcription export complex 2 (GO:0070390)

Components:
- SEM1 (26S proteasome complex subunit SEM1, UniProt O94742)
- CDC31 (Cell division control protein 31, UniProt P06704)
- SAC3 (Nuclear mRNA export protein SAC3, UniProt P46674)
- THP1 (Nuclear mRNA export protein THP1, UniProt Q08231)
- SUS1 (SAGA complex subunit SUS1, UniProt Q6WNK7)

PDB structures: 3FWB, 3fwc, 3T5V
Evidence: biological system reconstruction evidence based on inference from background scientific knowledge used in manual assertion (ECO:0005547)
References: PMID 31513326, PMID 22343721